# Sodium/calcium exchanger 1
Class: transporter
Family: SLC8 family of sodium/calcium exchangers
Genes: human SLC8A1; mouse Slc8a1; rat Slc8a1

Ligands:
- neurounina-1 (activator, activation; pEC50 8.9; dog; PMID 23066092)
- SAR296968 (inhibitor, inhibition; pIC50 7.1; human; PMID 33602875)